Text mining of the figure suggests these Homo sapiens genes: STAT5B, JAK3, CD69, STAT5A

Caption: The proposed signalling pathway of CD69. After binding a putative ligand (CD69L) that is most probably a membrane bound protein, the cytoplasmatic tail of CD69 associates with Jak3 kinase. Jak3 recruits and phosphorylates the transcription factor Stat5. Phosphorylated Stat5 (Stat5-P) dimerizes in the active form and translocates to the nucleus where it can regulate the gene transcription.
Paper: CD69 Is the Crucial Regulator of Intestinal Inflammation: A New Target Molecule for IBD Treatment?. Katarina Radulovic, et al. J Immunol Res. 2015;2015:497056. PMC4352431, F2
Pathway figure: The proposed signalling pathway of CD69
